Possible Homo sapiens genes, matched automatically to the figure's text: ITCH, YOD1, NEDD4, PML, YY1, NOD2, INHA, RIPK2, MDM2, NDUFA13, MYH9

Caption: The Roles of YOD1 in Diseases. (A) YOD1 indirectly affects the stability of the core kinases MST and LATS in the Hippo pathway by regulating the ubiquitination of NEDD4 and ITCH in Liver Cancer (B) The expression of YOD1 is regulated by the transcription factor YY1 and the long non-coding RNA (LncRNA-TUG1) (C) YOD1 activates the TAK1-TAB protein complex by binding to NOD2 and RIPK2, which further activates the NF-κB and MAPK signaling pathways (D) The Role of YOD1 in Leukemia (E) The Role of YOD1 in Alzheimer’s Disease (F) The Role of YOD1 in Hepatocellular Carcinoma (HCC)
Paper: Regulation of disease signaling by YOD1: potential implications for therapeutic strategies. Jiawei Zhao, et al. Cancer Cell Int. 2025;25(NA). PMC12188669, F5
Pathway figure: Roles of YOD1 in Diseases
